Reaction class: C5a-C5a:N1b+*-*+S2a:C1b+O5a-C1b+O5a; N1b-N1a:C5a-*:C1c-C1c; S1a-S2a:*-C5a:C1b-C1b
KEGG reaction class RC03460 (atom-type changes at the reaction centre, the different atoms and the matched atoms)
